Organism: Vibrio cholerae serotype O1 (strain ATCC 39315 / El Tor Inaba N16961)

Sub-pathway: dimethylallyl diphosphate from (2E)-4-hydroxy-3-methylbutenyl diphosphate
Step 1 of 1: 4-hydroxy-3-methylbut-2-enyl diphosphate reductase, gene ispH (VC_0685), UniProt Q9KU44, EC 1.17.7.4
  isopentenyl diphosphate + 2 oxidized [2Fe-2S]-[ferredoxin] + H2O = (2E)-4-hydroxy-3-methylbut-2-enyl diphosphate + 2 reduced [2Fe-2S]-[ferredoxin] + 2 H(+) [RHEA:24488]
  dimethylallyl diphosphate + 2 oxidized [2Fe-2S]-[ferredoxin] + H2O = (2E)-4-hydroxy-3-methylbut-2-enyl diphosphate + 2 reduced [2Fe-2S]-[ferredoxin] + 2 H(+) [RHEA:24825]
  Cofactors: [4Fe-4S] cluster
  Evidence for the pathway: by sequence model

Pathway: dimethylallyl diphosphate biosynthesis (isoprenoid biosynthesis) in Vibrio cholerae serotype O1 (strain ATCC 39315 / El Tor Inaba N16961).
